STK39 (serine/threonine kinase 39)
Homo sapiens, PhosphoSitePlus regulatory sites

Protein type: EC 2.7.11.1; KINASE; Kinase, protein; Protein kinase, STE; Protein kinase, Ser/Thr (non-receptor)
UniProt: Q9UEW8

Modified sites with a known effect (5):
- T231 phosphorylation: TRNKVRKtFVGTPCW | domain Pkinase | function: activity, induced; phosphorylation; enzymatic activity, induced | note: Double knock in lacks its activity; induces phosphorylation of NKCC1 | PMID 17190791; 18270262; 20442269; 22032326
- S309 phosphorylation: MMKKYGKsFRKLLSL | domain Pkinase | function: enzymatic activity, induced | PMID 14988727
- S323 phosphorylation: LCLQKDPsKRPTAAE | domain Pkinase | function: enzymatic activity, induced | PMID 14988727
- T354 phosphorylation: IEKLLTRtPDIAQRA | process: signaling pathway regulation | PMID 21733846
- S371 phosphorylation: VRRVPGSsGHLHKTE | function: enzymatic activity, induced | process: signaling pathway regulation | note: Induces net ion influx and cell volume recovery during hypertonic stress;  WNK/SPAK/OSR pathway | PMID 18270262; 21733846; 36318922
